Category: Ikaros C2H2-type zinc-finger protein
Organism: Homo sapiens
Source: UniProt family, family

Members (5):
1. IKZF1, IKZF2, IKZF3, IKZF4, IKZF5